EC 4.2.1.68: L-fuconate dehydratase

Reaction catalysed:
- L-fuconate = 2-dehydro-3-deoxy-L-fuconate + H2O
Comments:
- Also acts, slowly, on D-arabinonate.
Class: Lyases (EC 4.-.-.-) > Carbon-oxygen lyases (EC 4.2.-.-) > Hydro-lyases (EC 4.2.1.-)
Rhea reactions: L-fuconate = 2-dehydro-3-deoxy-L-fuconate + H2O (RHEA:22772)
Cofactors recorded on its proteins: Mg(2+) (5)

Swiss-Prot proteins (5 in 5 organisms):
- Bos taurus (Bovine): ENOSF1 (Q2KIA9)
- Homo sapiens (Human): ENOSF1 (Q7L5Y1)
- Pongo abelii (Sumatran orangutan) (Pongo pygmaeus abelii): ENOSF1 (Q5RAT4)
- Xanthomonas campestris pv. campestris (strain ATCC 33913 / DSM 3586 / NCPPB 528 / LMG 568 / P 25): XCC4069 (Q8P3K2)
- Xenopus laevis (African clawed frog): enosf1 (Q6INX4)
